# rhodotorulapepsin
EC 3.4.23.26
Class: Hydrolases > Acting on peptide bonds (peptidases) > Aspartic endopeptidases
Also called: Rhodotorula aspartic proteinase; Cladosporium acid protease; Cladosporium acid proteinase; Paecilomyces proteinase; Cladosporium aspartic proteinase; Paecilomyces proteinase; Rhodotorula glutinis aspartic proteinase; Rhodotorula glutinis acid proteinase; Rhodotorula glutinis aspartic proteinase II; Rhodotorula acid proteinase

Reaction:
Specificity similar to that of pepsin A. Cleaves Z-Lys!Ala-Ala-Ala and activates trypsinogen

Comment:
From the imperfect yeast Rhodotorula glutinis. Somewhat similar enzymes have been isolated from the imperfect yeast-like organism Cladosporium sp. [4,6] and the imperfect fungus Paecilomyces varioti [1,2].

History:
EC 3.4.23.26 created 1992 (EC 3.4.23.6 created 1992 (EC 3.4.23.6 created 1961 as EC 3.4.4.17, transferred 1972 to EC 3.4.23.6, modified 1981 [EC 3.4.23.7, EC 3.4.23.8, EC 3.4.23.9, EC 3.4.23.10, EC 3.4.99.1, EC 3.4.99.15 and EC 3.4.99.25 all created 1972 and incorporated 1978], part incorporated 1992)

References:
Sawada J. Studies on the acid-protease of Paecilomyces varioti Bainier TPR-220. Part I. Crystallization of the acid-protease of Paecilomyces varioti Bainier TPR-220. Agric Biol Chem 27:677-683 (1963)
Sawada J. The acid-protease of Paecilomyces varioti. III. The specificity of the crystalline acid-protease on synthetic substrates. Agric Biol Chem 28:869-875 (1964)
Kamada M et al. The purification of the extracellular acid protease of Rhodotorula glutinis K-24 and its general properties. Agric Biol Chem 36:1095-1101 (1972)
Murao S et al. Purification, crystallization and some enzymatic properties of acid protease of Cladosporium sp. No. 45-2. Agric Biol Chem 36:1327-1333 (1972)
Oda K et al. Some physicochemical properties and substrate specificity of acid protease of Rhodotorula glutinis K-24. Agric Biol Chem 36:1103-1108 (1972)
Oda K et al. Some physicochemical properties and substrate specificity of acid protease isolated from Cladosporium sp. No. 45-2. Agric Biol Chem 37:1723-1729 (1973)
Takahashi K and Chang WJ. The structure and function of acid proteases. V. Comparative studies on the specific inhibition of acid proteases by diazoacetyl-DL-norleucine methyl ester, 1,2-epoxy-3-(p-nitrophenoxy) propane and pepstatin. J Biochem (Tokyo) 80:497-506 (1976) PMID:10290
Majima E et al. Comparative study on the specificities of several fungal aspartic and acidic proteinases towards the tetradecapeptide of a renin substrate. Agric Biol Chem 52:787-793 (1988)
